MNXR178456: RXN0-5384.c

Reaction: CPLX0-7702 = G6263-MONOMER + Cu(+)
Not balanced or not checked.

The same reaction in each source database:
- ModelSEED rxn28714 (RXN0-5384.c): G6263-MONOMER + Cu(I) = CPLX0-7702
